Organism: Saccharolobus islandicus (strain Y.G.57.14 / Yellowstone #1) (Sulfolobus islandicus)

Member: Thiamine thiazole synthase, gene thi4 (YG5714_1786), UniProt C3N749, EC 2.4.2.59
  hydrogen sulfide + glycine + NAD(+) = ADP-5-ethyl-4-methylthiazole-2-carboxylate + nicotinamide + 3 H2O + H(+) [RHEA:55704]
  Cofactors: Fe(2+)
  Evidence for the pathway: by sequence model
Member: Probable tRNA sulfurtransferase, gene thiI (YG5714_1886), UniProt C3N7E8, EC 2.8.1.4
  [ThiI sulfur-carrier protein]-S-sulfanyl-L-cysteine + a uridine in tRNA + 2 reduced [2Fe-2S]-[ferredoxin] + ATP + H(+) = [ThiI sulfur-carrier protein]-L-cysteine + a 4-thiouridine in tRNA + 2 oxidized [2Fe-2S]-[ferredoxin] + AMP + diphosphate [RHEA:24176]
  [ThiS sulfur-carrier protein]-C-terminal Gly-Gly-AMP + S-sulfanyl-L-cysteinyl-[cysteine desulfurase] + AH2 = [ThiS sulfur-carrier protein]-C-terminal-Gly-aminoethanethioate + L-cysteinyl-[cysteine desulfurase] + A + AMP + 2 H(+) [RHEA:43340]
  Location: Cytoplasm
  Evidence for the pathway: by sequence model

Pathway: thiamine diphosphate biosynthesis (cofactor biosynthesis) in Saccharolobus islandicus (strain Y.G.57.14 / Yellowstone #1) (Sulfolobus islandicus).
